Reaction catalysed:
- chlorophyllide a + H2O + H(+) = 8-ethyl-12-methyl-3-vinylbacteriochlorophyllide d + methanol + CO2
Rhea reactions: chlorophyllide a + H2O + H(+) = 8-ethyl-12-methyl-3-vinylbacteriochlorophyllide d + methanol + CO2 (RHEA:49184)

This is EC 3.1.1.100, chlorophyllide a hydrolase.
Other names: bciC (gene name)
Class: Hydrolases (EC 3.-.-.-) > Acting on ester bonds (EC 3.1.-.-) > Carboxylic ester hydrolases (EC 3.1.1.-)
Comments:
- This enzyme, found in green sulfur bacteria (Chlorobiaceae) and green filamentous bacteria (Chloroflexaceae), catalyzes the first committed step in the biosynthesis of bacteriochlorophylls c, d and e, the removal of the C-13(2)-methylcarboxyl group from chlorophyllide a.
- The reaction is very similar to the conversion of pheophorbide a to pyropheophorbide a during chlorophyll a degradation, which is catalyzed by EC 3.1.1.82.
